xanthine phosphoribosyltransferase
Rhea reaction RHEA:10800 (part 1 of 2)

Enzyme classification: EC 2.4.2.22, xanthine phosphoribosyltransferase
Equation: XMP + diphosphate = xanthine + 5-phospho-alpha-D-ribose 1-diphosphate
Left side:
- XMP [5'-xanthylate(2−)]: CHEBI:57464; formula C10H11N4O9P, charge -2; SMILES O=c1[nH]c(=O)c2ncn([C@@H]3O[C@H](COP(=O)([O-])[O-])[C@@H](O)[C@H]3O)c2[nH]1
- diphosphate [diphosphate(3−)]: CHEBI:33019; formula HO7P2, charge -3; SMILES O=P([O-])([O-])OP(=O)([O-])O
Right side:
- xanthine [9H-xanthine]: CHEBI:17712; formula C5H4N4O2, charge 0; SMILES O=c1[nH]c(=O)c2nc[nH]c2[nH]1
- 5-phospho-alpha-D-ribose 1-diphosphate [5-O-phosphonato-α-D-ribofuranosyl diphosphate(5−)]: CHEBI:58017; formula C5H8O14P3, charge -5; SMILES O=P([O-])([O-])OC[C@H]1O[C@H](OP(=O)([O-])OP(=O)([O-])[O-])[C@H](O)[C@@H]1O
Reaction SMILES (left to right): O=C1NC(=O)C2=C(N1)N([C@@H]1O[C@H](COP(=O)([O-])[O-])[C@@H](O)[C@H]1O)C=N2.O=P([O-])([O-])OP(=O)([O-])O>>O=C1NC(=O)C2=C(NC=N2)N1.O=P([O-])([O-])OC[C@H]1O[C@H](OP(=O)([O-])OP(=O)([O-])[O-])[C@H](O)[C@@H]1O
Status: approved, chemically balanced.
Gene Ontology function: GO:0000310 xanthine phosphoribosyltransferase activity
Cross-references: EcoCyc XANPRIBOSYLTRAN-RXN; MetaCyc XANPRIBOSYLTRAN-RXN; KEGG R02142

Enzymes curated in Swiss-Prot (304 proteins, 297 organisms):
- Escherichia coli (strain K12): gpt, Xanthine-guanine phosphoribosyltransferase (P0A9M5; physiological direction right-to-left; experimental; PMID:3886014, PMID:9100006)
- Toxoplasma gondii: HPRT, Hypoxanthine-guanine-xanthine phosphoribosyltransferase (Q26997; physiological direction right-to-left; experimental; PMID:10545171, PMID:11188695)
- Acinetobacter baumannii (strain AB0057): xpt, Xanthine phosphoribosyltransferase (B7I9E1; by sequence model)
- Acinetobacter baumannii (strain AB307-0294): xpt, Xanthine phosphoribosyltransferase (B7GW49; by sequence model)
- Acinetobacter baumannii (strain ACICU): xpt, Xanthine phosphoribosyltransferase (B2HZ61; by sequence model)
- Acinetobacter baumannii (strain ATCC 17978 / DSM 105126 / CIP 53.77 / LMG 1025 / NCDC KC755 / 5377): xpt, Xanthine phosphoribosyltransferase (A3M938; by sequence model)
- Acinetobacter baylyi (strain ATCC 33305 / BD413 / ADP1): xpt, Xanthine phosphoribosyltransferase (Q6F7W2; by sequence model)
- Actinobacillus pleuropneumoniae serotype 5b (strain L20): gpt, Xanthine-guanine phosphoribosyltransferase (A3MYX7; physiological direction right-to-left; by sequence model)
- Actinobacillus succinogenes (strain ATCC 55618 / DSM 22257 / CCUG 43843 / 130Z): gpt, Xanthine-guanine phosphoribosyltransferase (A6VKR2; physiological direction right-to-left; by sequence model)
- Aeromonas hydrophila subsp. hydrophila (strain ATCC 7966 / DSM 30187 / BCRC 13018 / CCUG 14551 / JCM 1027 / KCTC 2358 / NCIMB 9240 / NCTC 8049): gpt, Xanthine-guanine phosphoribosyltransferase (A0KNR2; physiological direction right-to-left; by sequence model)
- Aeromonas salmonicida (strain A449): gpt, Xanthine-guanine phosphoribosyltransferase (A4SJF2; physiological direction right-to-left; by sequence model)
- Agathobacter rectalis (strain ATCC 33656 / DSM 3377 / JCM 17463 / KCTC 5835 / VPI 0990) (Eubacterium rectale): xpt, Xanthine phosphoribosyltransferase (C4ZA66; by sequence model)
- Agrobacterium fabrum (strain C58 / ATCC 33970) (Agrobacterium tumefaciens (strain C58)): gpt, Xanthine-guanine phosphoribosyltransferase (Q8UEM6; physiological direction right-to-left; by sequence model)
- Aliivibrio fischeri (strain ATCC 700601 / ES114) (Vibrio fischeri): gpt, Xanthine-guanine phosphoribosyltransferase (Q5E6W3; physiological direction right-to-left; by sequence model)
- Aliivibrio salmonicida (strain LFI1238) (Vibrio salmonicida (strain LFI1238)): gpt, Xanthine-guanine phosphoribosyltransferase (B6EIE9; physiological direction right-to-left; by sequence model)
- Alkaliphilus metalliredigens (strain QYMF): xpt, Xanthine phosphoribosyltransferase (A6TTD6; by sequence model)
- Azotobacter vinelandii (strain DJ / ATCC BAA-1303): xpt, Xanthine phosphoribosyltransferase (C1DJZ2; by sequence model)
- Bacillus anthracis: xpt, Xanthine phosphoribosyltransferase (Q81SQ5; by sequence model)
- Bacillus anthracis (strain A0248): xpt, Xanthine phosphoribosyltransferase (C3P5T8; by sequence model)
- Bacillus anthracis (strain CDC 684 / NRRL 3495): xpt, Xanthine phosphoribosyltransferase (C3L8M1; by sequence model)
- Bacillus cereus (strain 03BB102): xpt, Xanthine phosphoribosyltransferase (C1ENK3; by sequence model)
- Bacillus cereus (strain AH187): xpt, Xanthine phosphoribosyltransferase (B7HL82; by sequence model)
- Bacillus cereus (strain AH820): xpt, Xanthine phosphoribosyltransferase (B7JHT4; by sequence model)
- Bacillus cereus (strain ATCC 10987 / NRS 248): xpt, Xanthine phosphoribosyltransferase (Q73AS5; by sequence model)
- Bacillus cereus (strain ATCC 14579 / DSM 31 / CCUG 7414 / JCM 2152 / NBRC 15305 / NCIMB 9373 / NCTC 2599 / NRRL B-3711): xpt, Xanthine phosphoribosyltransferase (Q81FL2; by sequence model)
- Bacillus cereus (strain B4264): xpt, Xanthine phosphoribosyltransferase (B7HHX2; by sequence model)
- Bacillus cereus (strain G9842): xpt, Xanthine phosphoribosyltransferase (B7IPE6; by sequence model)
- Bacillus cereus (strain Q1): xpt, Xanthine phosphoribosyltransferase (B9IVT8; by sequence model)
- Bacillus cereus (strain ZK / E33L): xpt, Xanthine phosphoribosyltransferase (Q63DG7; by sequence model)
- Bacillus cytotoxicus (strain DSM 22905 / CIP 110041 / 391-98 / NVH 391-98): xpt, Xanthine phosphoribosyltransferase (A7GNB6; by sequence model)
- Bacillus licheniformis (strain ATCC 14580 / DSM 13 / JCM 2505 / CCUG 7422 / NBRC 12200 / NCIMB 9375 / NCTC 10341 / NRRL NRS-1264 / Gibson 46): xpt, Xanthine phosphoribosyltransferase (Q65I86; by sequence model)
- Bacillus mycoides (strain KBAB4) (Bacillus weihenstephanensis): xpt, Xanthine phosphoribosyltransferase (A9VMH5; by sequence model)
- Bacillus pumilus (strain SAFR-032): xpt, Xanthine phosphoribosyltransferase (A8FEE7; by sequence model)
- Bacillus subtilis (strain 168): xpt, Xanthine phosphoribosyltransferase (P42085)
- Bacillus thuringiensis (strain Al Hakam): xpt, Xanthine phosphoribosyltransferase (A0RC17; by sequence model)
- Bacillus thuringiensis subsp. konkukian (strain 97-27): xpt, Xanthine phosphoribosyltransferase (Q6HKZ0; by sequence model)
- Bacillus velezensis (strain DSM 23117 / BGSC 10A6 / LMG 26770 / FZB42) (Bacillus amyloliquefaciens subsp. plantarum): xpt, Xanthine phosphoribosyltransferase (A7Z5W2; by sequence model)
- Bacteroides fragilis (strain ATCC 25285 / DSM 2151 / CCUG 4856 / JCM 11019 / LMG 10263 / NCTC 9343 / Onslow / VPI 2553 / EN-2): xpt, Xanthine phosphoribosyltransferase (Q5LEQ1; by sequence model)
- Bacteroides fragilis (strain YCH46): xpt, Xanthine phosphoribosyltransferase (Q64VN7; by sequence model)
- Bacteroides thetaiotaomicron (strain ATCC 29148 / DSM 2079 / JCM 5827 / CCUG 10774 / NCTC 10582 / VPI-5482 / E50): xpt, Xanthine phosphoribosyltransferase (Q8AAN7; by sequence model)
- Bifidobacterium adolescentis (strain ATCC 15703 / DSM 20083 / NCTC 11814 / E194a): xpt, Xanthine phosphoribosyltransferase (A1A190; by sequence model)
- Bifidobacterium animalis subsp. lactis (strain AD011): xpt, Xanthine phosphoribosyltransferase (B8DUR4; by sequence model)
- Bifidobacterium longum (strain DJO10A): xpt, Xanthine phosphoribosyltransferase (B3DSF5; by sequence model)
- Bifidobacterium longum (strain NCC 2705): xpt, Xanthine phosphoribosyltransferase (Q8G5W1; by sequence model)
- Bifidobacterium longum subsp. infantis (strain ATCC 15697 / DSM 20088 / JCM 1222 / NCTC 11817 / S12): xpt, Xanthine phosphoribosyltransferase (B7GSB6; by sequence model)
- Bradyrhizobium diazoefficiens (strain JCM 10833 / BCRC 13528 / IAM 13628 / NBRC 14792 / USDA 110): gpt, Xanthine-guanine phosphoribosyltransferase (Q89IM4; physiological direction right-to-left; by sequence model)
- Brevibacillus brevis (strain 47 / JCM 6285 / NBRC 100599): xpt, Xanthine phosphoribosyltransferase (C0ZJ16; by sequence model)
- Brucella abortus (strain 2308): gpt, Xanthine-guanine phosphoribosyltransferase (Q2YQ27; physiological direction right-to-left; by sequence model)
- Brucella anthropi (strain ATCC 49188 / DSM 6882 / CCUG 24695 / JCM 21032 / LMG 3331 / NBRC 15819 / NCTC 12168 / Alc 37) (Ochrobactrum anthropi): gpt, Xanthine-guanine phosphoribosyltransferase (A6X0U5; physiological direction right-to-left; by sequence model)
- Brucella canis (strain ATCC 23365 / NCTC 10854 / RM-666): gpt, Xanthine-guanine phosphoribosyltransferase (A9MB59; physiological direction right-to-left; by sequence model)
- Brucella melitensis biotype 1 (strain ATCC 23456 / CCUG 17765 / NCTC 10094 / 16M): gpt, Xanthine-guanine phosphoribosyltransferase (Q8YH64; physiological direction right-to-left; by sequence model)
- Brucella suis (strain ATCC 23445 / NCTC 10510): gpt, Xanthine-guanine phosphoribosyltransferase (B0CGJ6; physiological direction right-to-left; by sequence model)
- Brucella suis biovar 1 (strain 1330): gpt, Xanthine-guanine phosphoribosyltransferase (Q8G0P3; physiological direction right-to-left; by sequence model)
- Buchnera aphidicola subsp. Acyrthosiphon pisum (strain APS) (Acyrthosiphon pisum symbiotic bacterium): gpt, Xanthine-guanine phosphoribosyltransferase (P57339; physiological direction right-to-left; by sequence model)
- Buchnera aphidicola subsp. Baizongia pistaciae (strain Bp): gpt, Xanthine-guanine phosphoribosyltransferase (Q89AN2; physiological direction right-to-left; by sequence model)
- Buchnera aphidicola subsp. Schizaphis graminum (strain Sg): gpt, Xanthine-guanine phosphoribosyltransferase (Q8K9R8; physiological direction right-to-left; by sequence model)
- Cereibacter sphaeroides (strain ATCC 17023 / DSM 158 / JCM 6121 / CCUG 31486 / LMG 2827 / NBRC 12203 / NCIMB 8253 / ATH 2.4.1.) (Rhodobacter sphaeroides): gpt, Xanthine-guanine phosphoribosyltransferase (Q3J3Y6; physiological direction right-to-left; by sequence model)
- Cereibacter sphaeroides (strain ATCC 17025 / ATH 2.4.3) (Rhodobacter sphaeroides): gpt, Xanthine-guanine phosphoribosyltransferase (A4WRD6; physiological direction right-to-left; by sequence model)
- Cereibacter sphaeroides (strain ATCC 17029 / ATH 2.4.9) (Rhodobacter sphaeroides): gpt, Xanthine-guanine phosphoribosyltransferase (A3PIG2; physiological direction right-to-left; by sequence model)
- Chelativorans sp. (strain BNC1): gpt, Xanthine-guanine phosphoribosyltransferase (Q11IP4; physiological direction right-to-left; by sequence model)
- Chloroflexus aurantiacus (strain ATCC 29364 / DSM 637 / Y-400-fl): xpt, Xanthine phosphoribosyltransferase (B9LCT9; by sequence model)
- Chloroflexus aurantiacus (strain ATCC 29366 / DSM 635 / J-10-fl): xpt, Xanthine phosphoribosyltransferase (A9WA88; by sequence model)
- Chromohalobacter israelensis (strain ATCC BAA-138 / DSM 3043 / CIP 106854 / NCIMB 13768 / 1H11) (Chromohalobacter salexigens): gpt, Xanthine-guanine phosphoribosyltransferase (Q1QVR0; physiological direction right-to-left; by sequence model)
- Citrobacter koseri (strain ATCC BAA-895 / CDC 4225-83 / SGSC4696): gpt, Xanthine-guanine phosphoribosyltransferase (A8AKQ0; physiological direction right-to-left; by sequence model)
- Clostridioides difficile (strain 630) (Peptoclostridium difficile): xpt, Xanthine phosphoribosyltransferase (Q185K4; by sequence model)
- Clostridium acetobutylicum (strain ATCC 824 / DSM 792 / JCM 1419 / IAM 19013 / LMG 5710 / NBRC 13948 / NRRL B-527 / VKM B-1787 / 2291 / W): xpt, Xanthine phosphoribosyltransferase (Q97KP4; by sequence model)
- Clostridium beijerinckii (strain ATCC 51743 / NCIMB 8052) (Clostridium acetobutylicum): xpt, Xanthine phosphoribosyltransferase (A6LW55; by sequence model)
- Clostridium botulinum (strain ATCC 19397 / Type A): xpt1, Xanthine phosphoribosyltransferase 1 (A7FPI7; by sequence model); xpt2, Xanthine phosphoribosyltransferase 2 (A7FT29; by sequence model)
- Clostridium botulinum (strain Alaska E43 / Type E3): xpt, Xanthine phosphoribosyltransferase (B2V327; by sequence model)
- Clostridium botulinum (strain Eklund 17B / Type B): xpt, Xanthine phosphoribosyltransferase (B2TL11; by sequence model)
- Clostridium botulinum (strain Hall / ATCC 3502 / NCTC 13319 / Type A): xpt1, Xanthine phosphoribosyltransferase 1 (A5HYL0; by sequence model); xpt2, Xanthine phosphoribosyltransferase 2 (A5I0Y0; by sequence model)
- Clostridium botulinum (strain Langeland / NCTC 10281 / Type F): xpt1, Xanthine phosphoribosyltransferase 1 (A7GA73; by sequence model); xpt2, Xanthine phosphoribosyltransferase 2 (A7GCI1; by sequence model)
- Clostridium novyi (strain NT): xpt, Xanthine phosphoribosyltransferase (A0Q2P2; by sequence model)
- Clostridium perfringens (strain 13 / Type A): xpt2, Xanthine phosphoribosyltransferase 2 (Q8XKV0; by sequence model); xpt1, Xanthine phosphoribosyltransferase 1 (Q8XNJ8; by sequence model)
- Clostridium perfringens (strain ATCC 13124 / DSM 756 / JCM 1290 / NCIMB 6125 / NCTC 8237 / Type A): xpt2, Xanthine phosphoribosyltransferase 2 (Q0TQZ9; by sequence model); xpt1, Xanthine phosphoribosyltransferase 1 (Q0TUB1; by sequence model)
- Clostridium perfringens (strain SM101 / Type A): xpt2, Xanthine phosphoribosyltransferase 2 (Q0STE8; by sequence model); xpt1, Xanthine phosphoribosyltransferase 1 (Q0SW58; by sequence model)
- Clostridium tetani (strain Massachusetts / E88): xpt, Xanthine phosphoribosyltransferase (Q891I6; by sequence model)
- Cronobacter sakazakii (strain ATCC BAA-894) (Enterobacter sakazakii): gpt, Xanthine-guanine phosphoribosyltransferase (A7MEN2; physiological direction right-to-left; by sequence model)
- Deinococcus deserti (strain DSM 17065 / CIP 109153 / LMG 22923 / VCD115): xpt, Xanthine phosphoribosyltransferase (C1CZX7; by sequence model)
- Deinococcus geothermalis (strain DSM 11300 / CIP 105573 / AG-3a): xpt, Xanthine phosphoribosyltransferase (Q1J141; by sequence model)
- Deinococcus radiodurans (strain ATCC 13939 / DSM 20539 / JCM 16871 / CCUG 27074 / LMG 4051 / NBRC 15346 / NCIMB 9279 / VKM B-1422 / R1): xpt, Xanthine phosphoribosyltransferase (Q9RTY2; by sequence model)
- Desulforamulus reducens (strain ATCC BAA-1160 / DSM 100696 / MI-1) (Desulfotomaculum reducens): xpt, Xanthine phosphoribosyltransferase (A4J6I7; by sequence model)
- Desulfotalea psychrophila (strain LSv54 / DSM 12343): gpt, Xanthine-guanine phosphoribosyltransferase (Q6AQG4; physiological direction right-to-left; by sequence model)
- Ectopseudomonas mendocina (strain ymp) (Pseudomonas mendocina): xpt, Xanthine phosphoribosyltransferase (A4XNV9; by sequence model)
- Edwardsiella ictaluri (strain 93-146): gpt, Xanthine-guanine phosphoribosyltransferase (C5B9M4; physiological direction right-to-left; by sequence model)
- Enterobacter sp. (strain 638): gpt, Xanthine-guanine phosphoribosyltransferase (A4W6X0; physiological direction right-to-left; by sequence model)
- Enterococcus faecalis (strain ATCC 700802 / V583): xpt, Xanthine phosphoribosyltransferase (Q831Y0)
- Erwinia tasmaniensis (strain DSM 17950 / CFBP 7177 / CIP 109463 / NCPPB 4357 / Et1/99): gpt, Xanthine-guanine phosphoribosyltransferase (B2VHN3; physiological direction right-to-left; by sequence model)
- Escherichia coli (strain 55989 / EAEC): gpt, Xanthine-guanine phosphoribosyltransferase (B7L3Z0; physiological direction right-to-left; by sequence model)
- Escherichia coli (strain ATCC 8739 / DSM 1576 / NBRC 3972 / NCIMB 8545 / WDCM 00012 / Crooks): gpt, Xanthine-guanine phosphoribosyltransferase (B1J0Z6; physiological direction right-to-left; by sequence model)
- Escherichia coli (strain K12 / DH10B): gpt, Xanthine-guanine phosphoribosyltransferase (B1XDY1; physiological direction right-to-left; by sequence model)
- Escherichia coli (strain K12 / MC4100 / BW2952): gpt, Xanthine-guanine phosphoribosyltransferase (C4ZT95; physiological direction right-to-left; by sequence model)
- Escherichia coli (strain SE11): gpt, Xanthine-guanine phosphoribosyltransferase (B6I018; physiological direction right-to-left; by sequence model)
- Escherichia coli (strain SMS-3-5 / SECEC): gpt, Xanthine-guanine phosphoribosyltransferase (B1LHT4; physiological direction right-to-left; by sequence model)
- Escherichia coli (strain UTI89 / UPEC): gpt, Xanthine-guanine phosphoribosyltransferase (Q1RFT3; physiological direction right-to-left; by sequence model)
- Escherichia coli O127:H6 (strain E2348/69 / EPEC): gpt, Xanthine-guanine phosphoribosyltransferase (B7UJC6; physiological direction right-to-left; by sequence model)
- Escherichia coli O139:H28 (strain E24377A / ETEC): gpt, Xanthine-guanine phosphoribosyltransferase (A7ZHZ7; physiological direction right-to-left; by sequence model)
- Escherichia coli O157:H7: gpt, Xanthine-guanine phosphoribosyltransferase (P0A9M6; physiological direction right-to-left; by sequence model)
- Escherichia coli O157:H7 (strain EC4115 / EHEC): gpt, Xanthine-guanine phosphoribosyltransferase (B5Z1I2; physiological direction right-to-left; by sequence model)
- Escherichia coli O17:K52:H18 (strain UMN026 / ExPEC): gpt, Xanthine-guanine phosphoribosyltransferase (B7N8G9; physiological direction right-to-left; by sequence model)
- Escherichia coli O1:K1 / APEC: gpt, Xanthine-guanine phosphoribosyltransferase (A1A7U9; physiological direction right-to-left; by sequence model)
- Escherichia coli O45:K1 (strain S88 / ExPEC): gpt, Xanthine-guanine phosphoribosyltransferase (B7MC88; physiological direction right-to-left; by sequence model)
- Escherichia coli O6:H1 (strain CFT073 / ATCC 700928 / UPEC): gpt, Xanthine-guanine phosphoribosyltransferase (Q8FKM7; physiological direction right-to-left; by sequence model)
- Escherichia coli O6:K15:H31 (strain 536 / UPEC): gpt, Xanthine-guanine phosphoribosyltransferase (Q0TL78; physiological direction right-to-left; by sequence model)
- Escherichia coli O7:K1 (strain IAI39 / ExPEC): gpt, Xanthine-guanine phosphoribosyltransferase (B7NK87; physiological direction right-to-left; by sequence model)
- Escherichia coli O8 (strain IAI1): gpt, Xanthine-guanine phosphoribosyltransferase (B7M267; physiological direction right-to-left; by sequence model)
- Escherichia coli O81 (strain ED1a): gpt, Xanthine-guanine phosphoribosyltransferase (B7MQ74; physiological direction right-to-left; by sequence model)
- Escherichia coli O9:H4 (strain HS): gpt, Xanthine-guanine phosphoribosyltransferase (A7ZWK1; physiological direction right-to-left; by sequence model)
- Escherichia fergusonii (strain ATCC 35469 / DSM 13698 / CCUG 18766 / IAM 14443 / JCM 21226 / LMG 7866 / NBRC 102419 / NCTC 12128 / CDC 0568-73): gpt, Xanthine-guanine phosphoribosyltransferase (B7LNG2; physiological direction right-to-left; by sequence model)
- Exiguobacterium artemiae (strain DSM 17290 / CCUG 55495 / CIP 109462 / JCM 13490 / 255-15) (Exiguobacterium sibiricum): xpt, Xanthine phosphoribosyltransferase (B1YHS1; by sequence model)
- Exiguobacterium sp. (strain ATCC BAA-1283 / AT1b): xpt, Xanthine phosphoribosyltransferase (C4L0T7; by sequence model)
- Finegoldia magna (strain ATCC 29328 / DSM 20472 / WAL 2508) (Peptostreptococcus magnus): xpt, Xanthine phosphoribosyltransferase (B0S259; by sequence model)
- Geobacillus thermodenitrificans (strain NG80-2): xpt, Xanthine phosphoribosyltransferase (A4IN63; by sequence model)
- Gluconobacter oxydans (strain 621H) (Gluconobacter suboxydans): gpt, Xanthine-guanine phosphoribosyltransferase (Q5FUI1; physiological direction right-to-left; by sequence model)
- Haemophilus ducreyi (strain 35000HP / ATCC 700724): gpt, Xanthine-guanine phosphoribosyltransferase (Q7VKP2; physiological direction right-to-left; by sequence model)
- Haemophilus influenzae (strain 86-028NP): gpt2, Xanthine-guanine phosphoribosyltransferase 2 (Q4QMM6; physiological direction right-to-left; by sequence model); gpt1, Xanthine-guanine phosphoribosyltransferase 1 (Q4QMP2; physiological direction right-to-left; by sequence model)
- Haemophilus influenzae (strain ATCC 51907 / DSM 11121 / KW20 / Rd): gpt1, Xanthine-guanine phosphoribosyltransferase (P43859; physiological direction right-to-left; by sequence model)
- Halalkalibacterium halodurans (strain ATCC BAA-125 / DSM 18197 / FERM 7344 / JCM 9153 / C-125) (Bacillus halodurans): xpt, Xanthine phosphoribosyltransferase (Q9KCQ5; by sequence model)
- Heliobacterium modesticaldum (strain ATCC 51547 / Ice1): xpt, Xanthine phosphoribosyltransferase (B0TCJ8; by sequence model)
- Histophilus somni (strain 129Pt) (Haemophilus somnus): gpt, Xanthine-guanine phosphoribosyltransferase (Q0I1C0; physiological direction right-to-left; by sequence model)
- Histophilus somni (strain 2336) (Haemophilus somnus): gpt, Xanthine-guanine phosphoribosyltransferase (B0UWV5; physiological direction right-to-left; by sequence model)
- Idiomarina loihiensis (strain ATCC BAA-735 / DSM 15497 / L2-TR): gpt, Xanthine-guanine phosphoribosyltransferase (Q5QW45; physiological direction right-to-left; by sequence model)
- Jannaschia sp. (strain CCS1): gpt, Xanthine-guanine phosphoribosyltransferase (Q28PG8; physiological direction right-to-left; by sequence model)
- Klebsiella pneumoniae subsp. pneumoniae (strain ATCC 700721 / MGH 78578): gpt, Xanthine-guanine phosphoribosyltransferase (A6T532; physiological direction right-to-left; by sequence model)
- Klebsiella variicola (strain 342) (Klebsiella pneumoniae): gpt, Xanthine-guanine phosphoribosyltransferase (B5Y1E0; physiological direction right-to-left; by sequence model)
- Lachnoclostridium phytofermentans (strain ATCC 700394 / DSM 18823 / ISDg) (Clostridium phytofermentans): xpt, Xanthine phosphoribosyltransferase (A9KTA4; by sequence model)
- Lacticaseibacillus casei (strain BL23) (Lactobacillus casei): xpt, Xanthine phosphoribosyltransferase (B3WDB0; by sequence model)
- Lacticaseibacillus paracasei (strain ATCC 334 / BCRC 17002 / CCUG 31169 / CIP 107868 / KCTC 3260 / NRRL B-441) (Lactobacillus paracasei): xpt, Xanthine phosphoribosyltransferase (Q03A64; by sequence model)
- Lactiplantibacillus plantarum (strain ATCC BAA-793 / NCIMB 8826 / WCFS1) (Lactobacillus plantarum): xpt, Xanthine phosphoribosyltransferase (Q88XQ4; by sequence model)
- Lactobacillus acidophilus (strain ATCC 700396 / NCK56 / N2 / NCFM): xpt, Xanthine phosphoribosyltransferase (Q5FMD9; by sequence model)
- Lactobacillus delbrueckii subsp. bulgaricus (strain ATCC 11842 / DSM 20081 / BCRC 10696 / JCM 1002 / NBRC 13953 / NCIMB 11778 / NCTC 12712 / WDCM 00102 / Lb 14): xpt, Xanthine phosphoribosyltransferase (Q1GBU9; by sequence model)
- Lactobacillus delbrueckii subsp. bulgaricus (strain ATCC BAA-365 / Lb-18): xpt, Xanthine phosphoribosyltransferase (Q04CA6; by sequence model)
- Lactobacillus gasseri (strain ATCC 33323 / DSM 20243 / BCRC 14619 / CIP 102991 / JCM 1131 / KCTC 3163 / NCIMB 11718 / NCTC 13722 / AM63): xpt, Xanthine phosphoribosyltransferase (Q046I4; by sequence model)
- Lactobacillus helveticus (strain DPC 4571): xpt, Xanthine phosphoribosyltransferase (A8YXG4; by sequence model)
- Lactobacillus johnsonii (strain CNCM I-12250 / La1 / NCC 533): xpt, Xanthine phosphoribosyltransferase (Q74LF9; by sequence model)
- Lactococcus lactis subsp. cremoris (strain MG1363): xpt, Xanthine phosphoribosyltransferase (A2RKX0; by sequence model)
- Lactococcus lactis subsp. cremoris (strain SK11): xpt, Xanthine phosphoribosyltransferase (Q02Z29; by sequence model)
- Lactococcus lactis subsp. lactis (strain IL1403) (Streptococcus lactis): xpt, Xanthine phosphoribosyltransferase (Q9CGF0; by sequence model)
- Laribacter hongkongensis (strain HLHK9): xpt, Xanthine phosphoribosyltransferase (C1DBA1; by sequence model)
- Latilactobacillus sakei subsp. sakei (strain 23K) (Lactobacillus sakei subsp. sakei): xpt, Xanthine phosphoribosyltransferase (Q38VB9; by sequence model)
- Leuconostoc mesenteroides subsp. mesenteroides (strain ATCC 8293 / DSM 20343 / BCRC 11652 / CCM 1803 / JCM 6124 / NCDO 523 / NBRC 100496 / NCIMB 8023 / NCTC 12954 / NRRL B-1118 / 37Y): xpt, Xanthine phosphoribosyltransferase (Q03UJ4; by sequence model)
- Levilactobacillus brevis (strain ATCC 367 / BCRC 12310 / CIP 105137 / JCM 1170 / LMG 11437 / NCIMB 947 / NCTC 947) (Lactobacillus brevis): xpt, Xanthine phosphoribosyltransferase (Q03Q10; by sequence model)
- Ligilactobacillus salivarius (strain UCC118) (Lactobacillus salivarius): xpt, Xanthine phosphoribosyltransferase (Q1WSL3; by sequence model)
